MNXR157273: reaction in the MetaNetX namespace

Reaction: 2 propanoyl-CoA + formate = 2-oxobutanoate + CoA
Not balanced or not checked.

The same reaction in each source database:
- BiGG FACT: Formate + 2 Propanoyl-CoA = 2-Oxobutanoate + Coenzyme A
